8 reactions in ModelSEED biochemistry, ordered through shared intermediates.

1. Testosterone:NADP+ 17-oxidoreductase (rxn01338): NADP + Testosterone <=> NADPH + H+ + Androstenedione. EC 1.1.1.51, 1.1.1.64; dG'0 -0.4 +/- 1.5 kcal/mol (dGPredictor)
2. 5-androstene-3,17-dione delta5-delta4-isomerase (rxn16802): 5-Androstene-3,17-dione <=> Androstenedione. EC 5.3.3.1; dG'0 0.0 +/- 0.0 kcal/mol (eQuilibrator)
3. RXN66-340.c (rxn26971): NADPH + O2 + H+ + Pregnenolone => H2O + NADP + 17alpha-Hydroxypregnenolone. EC 1.14.99.9
4. RXN66-341.c (rxn26972): 2 NADPH + O2 + 2 H+ + 17alpha-Hydroxypregnenolone => 2 H2O + 2 NADP + Acetaldehyde + DHA. EC 4.1.2.30
5. dehydroepiandrosterone:NAD+ oxidoreductase (rxn16804): NAD + DHA <=> NADH + H+ + 5-Androstene-3,17-dione. EC 1.1.1.145, 1.1.1.51; dG'0 2.0 +/- 0.3 kcal/mol (eQuilibrator)
6. testosterone reductase (rxn26973): NADPH + H+ + Testosterone <=> NADP + Androstanolone. EC 1.3.99.5
7. unnamed reaction (rxn41065): O2 + Pregnenolone + Reduced flavin <=> H2O + H+ + 17alpha-Hydroxypregnenolone + Flavin. EC 1.14.14.19
8. unnamed reaction (rxn43053): O2 + 17alpha-Hydroxypregnenolone + Reduced flavin <=> H2O + Acetate + 2 H+ + DHA + Flavin. EC 1.14.14.32

The MetaCyc pathway above is androgen biosynthesis.
Classes: Hormone Biosynthesis
Contained in: superpathway of steroid hormone biosynthesis